RHEA:39875: a 2-acylglycerol + a 1,2-diacyl-sn-glycero-3-phosphocholine = a 2,3-diacyl-sn-glycerol + a 1-acyl-sn-glycero-3-phosphocholine

Left side:
- a 2-acylglycerol [2-monoglyceride]: CHEBI:17389; formula C4H7O4R, charge 0; SMILES [1*]C(=O)OC(CO)CO
- a 1,2-diacyl-sn-glycero-3-phosphocholine [1,2-diacyl-sn-glycero-3-phosphocholine]: CHEBI:57643; formula C10H18NO8PR2, charge 0; SMILES [1*]C(=O)OC[C@H](COP(=O)([O-])OCC[N+](C)(C)C)OC([2*])=O
Right side:
- a 2,3-diacyl-sn-glycerol [2,3-diacyl-sn-glycerol]: CHEBI:75524; formula C5H6O5R2, charge 0; SMILES [1*]C(=O)OC[C@@H](CO)OC([2*])=O
- a 1-acyl-sn-glycero-3-phosphocholine [1-O-acyl-sn-glycero-3-phosphocholine]: CHEBI:58168; formula C9H19NO7PR, charge 0; SMILES [1*]C(=O)OC[C@@H](O)COP(=O)([O-])OCC[N+](C)(C)C
Reaction SMILES (left to right): [1*]C(=O)OC(CO)CO.[1*]C(=O)OC[C@]([H])(COP(=O)([O-])OCC[N+](C)(C)C)OC([2*])=O>>[1*]C(=O)OC[C@@H](CO)OC([2*])=O.[1*]C(=O)OC[C@@H](O)COP(=O)([O-])OCC[N+](C)(C)C
Status: approved, chemically balanced.
Specific form of: a 2-acylglycerol + a 1,2-diacyl-sn-glycero-3-phosphocholine = a monoacyl-sn-glycero-3-phosphocholine + a 1,2-diacylglycerol (RHEA:44824)
